Lipoprotein biosynthesis (diacylglyceryl transfer) in Brucella abortus (strain S19)

Class: Protein modification

Member: Phosphatidylglycerol--prolipoprotein diacylglyceryl transferase, gene lgt (BAbS19_I14430), UniProt B2S6Y9, EC 2.5.1.145
  L-cysteinyl-[prolipoprotein] + a 1,2-diacyl-sn-glycero-3-phospho-(1'-sn-glycerol) = an S-1,2-diacyl-sn-glyceryl-L-cysteinyl-[prolipoprotein] + sn-glycerol 1-phosphate + H(+) [RHEA:56712]
  Location: Cell inner membrane; Multi-pass membrane protein
  Function: Catalyzes the transfer of the diacylglyceryl group from phosphatidylglycerol to the sulfhydryl group of the N-terminal cysteine of a prolipoprotein, the first step in the formation of mature lipoproteins.
  Evidence for the pathway: by sequence model
